Curated model of A. baumannii ATCC 19606 (BioModels MODEL2406250008): Cysteine and methionine metabolism; rn01100 Metabolic pathways; rn01230 Biosynthesis of amino acids
Organism: Acinetobacter baumannii ATCC 19606 = CIP 70.34 = JCM 6841
1 reaction and 2 genes.

1. S-Adenosyl-L-homocysteine homocysteinylribohydrolase (R00194), EC 3.2.2.9
   S-Adenosyl-L-homocysteine + H2O → S-Ribosyl-L-homocysteine + Adenine  (cytoplasm)
   Genes: PROKKA_00413 or PROKKA_01106